Complex: Ngly1-Vcp-Ubxn1 complex
Organism: Mus musculus
Source: CORUM 5.0

Subunits:
- Ngly1
- Ubxn1
- Vcp